Sec24a: innate immunity interactions
Curated in InnateDB. Organism: Mus musculus.

- Eed interacts with Sec24a (physical association). coimmunoprecipitation, stem cell, embryo, PMID 24457600; affinity chromatography technology, PMID 24457600